Kinetic measurements of one enzymatic reaction
Homo sapiens: enzyme, SLC22A2 (O15244). Source: Human organic anion transporters and human organic cation transporters mediate renal transport of prostaglandins (PMID 11907186).
  - forward direction; tissue proximal tubule; rate law Michaelis-Menten; recombinant; 37 °C; Km(Prostaglandin E2) 2.89e-08 ± 3.2e-09 M
Homo sapiens: enzyme, SLC22A1 (O15245). Source: Human organic anion transporters and human organic cation transporters mediate renal transport of prostaglandins (PMID 11907186).
  - forward direction; tissue proximal tubule; rate law Michaelis-Menten; recombinant; 37 °C; Km(Prostaglandin E2) 6.57e-07 ± 5.31e-08 M
Homo sapiens: enzyme, SLC22A6 (Q4U2R8). Source: Human organic anion transporters and human organic cation transporters mediate renal transport of prostaglandins (PMID 11907186).
  - forward direction; tissue proximal tubule; rate law Michaelis-Menten; recombinant; 37 °C; Km(Prostaglandin E2) 9.7e-07 ± 4.83e-08 M
Homo sapiens: enzyme, SLC22A8 (Q8TCC7). Source: Human organic anion transporters and human organic cation transporters mediate renal transport of prostaglandins (PMID 11907186).
  - forward direction; tissue proximal tubule; rate law Michaelis-Menten; recombinant; 37 °C; Km(Prostaglandin E2) 3.45e-07 ± 4.21e-08 M
Homo sapiens: enzyme, SLC22A11 (Q9NSA0). Source: Human organic anion transporters and human organic cation transporters mediate renal transport of prostaglandins (PMID 11907186).
  - forward direction; tissue proximal tubule; rate law Michaelis-Menten; recombinant; 37 °C; Km(Prostaglandin E2) 1.54e-07 ± 1.21e-08 M
Homo sapiens: enzyme, SLC22A7 (Q9Y694). Source: Human organic anion transporters and human organic cation transporters mediate renal transport of prostaglandins (PMID 11907186).
  - forward direction; tissue proximal tubule; rate law Michaelis-Menten; recombinant; 37 °C; Km(Prostaglandin E2) 7.13e-07 ± 6.82e-08 M
Rattus norvegicus: enzyme, Slc22a7 (Q5RLM2). Source: Functional characterization of rat organic anion transporter 2 in LLC-PK1 cells (PMID 11504818).
  - forward direction; tissue liver; rate law Michaelis-Menten; recombinant; 37 °C; Km(Prostaglandin E2) 3.85e-05 ± 1.05e-05 M, Vmax 8.667e-09 ± 1.45e-09 mol s^-1 g^-1

Reaction: Prostaglandin E2 <-> Prostaglandin E2 (SABIO-RK)